ZNF615: innate immunity interactions
Curated in InnateDB. Organism: Homo sapiens.

NEK1 physically interacts with ZNF615 (physical interaction). two hybrid, PMID 14690447